Regulator: NAP1L1 (nucleosome assembly protein 1 like 1)
Species: Homo sapiens
Database: CollecTRI2
Regulator class: candidate transcription cofactor
Content: signed links from curated resources and from text mining of abstracts (ExTRI2); counts in brackets are statements of an increase or a decrease

Activated targets (15):
- HDGF (heparin binding growth factor): ExTRI2; PMID 36148951
- MCL1 (MCL1 apoptosis regulator, BCL2 family member): ExTRI2; PMID 28687276
- CD40 (CD40 molecule): ExTRI2; PMID 30902546
- DDX5 (DEAD-box helicase 5): ExTRI2; PMID 36148951
- CDK1 (cyclin dependent kinase 1): ExTRI2; PMID 35664324
- CTNNB1 (catenin beta 1): ExTRI2; PMID 35664324
- CCND1 (cyclin D1): ExTRI2 (5 up, 1 down); PMID 34563951, 34959221, 35351053, 37770914, 34774047
- E2F1 (E2F transcription factor 1): ExTRI2; PMID 34563951
- RAC1 (Rac family small GTPase 1): ExTRI2; PMID 21693517
- CORO1A (coronin 1A): ExTRI2; PMID 25071868
- CDKN1C (cyclin dependent kinase inhibitor 1C): ExTRI2; PMID 25071868
- CDK6 (cyclin dependent kinase 6): ExTRI2 (2 up, 0 down); PMID 34959221
- CCNB1 (cyclin B1): ExTRI2 (2 up, 0 down); PMID 26824453
- CDK4 (cyclin dependent kinase 4): ExTRI2 (3 up, 0 down); PMID 34959221, 37770914
- YAP1 (Yes1 associated transcriptional regulator): ExTRI2; PMID 37593048

Repressed targets (10):
- BAX (BCL2 associated X, apoptosis regulator): ExTRI2; PMID 31634504
- CDKN1A (cyclin dependent kinase inhibitor 1A): ExTRI2 (1 up, 2 down); PMID 26824453, 31634504
- CDKN1B (cyclin dependent kinase inhibitor 1B): ExTRI2 (0 up, 2 down); PMID 26824453
- GATA4 (GATA binding protein 4): ExTRI2; PMID 22807403
- JUN (Jun proto-oncogene, AP-1 transcription factor subunit): ExTRI2 (1 up, 1 down); PMID 35351053, 34959221
- MEF2C (myocyte enhancer factor 2C): ExTRI2; PMID 22807403
- MYH7 (myosin heavy chain 7): ExTRI2; PMID 22807403
- NPPA (natriuretic peptide A): ExTRI2; PMID 22807403
- NPPB (natriuretic peptide B): ExTRI2; PMID 22807403
- TNNT2 (troponin T2, cardiac type): ExTRI2; PMID 22807403

Targets with no sign in the literature, given a positive sign by the database's default rules (4):
- CYP24A1 (cytochrome P450 family 24 subfamily A member 1): ExTRI2; PMID 17339334
- RASSF10 (Ras association domain family member 10): ExTRI2; PMID 29490266
- TP53 (tumor protein p53): ExTRI2; PMID 31634504
- CENPB (centromere protein B): ExTRI2; PMID 23325853
